Compound: 2,3,5-Trichloromaleylacetate
KEGG compound C18243

## Properties
Formula: C6H3Cl3O5
Exact mass: 259.9046
Mol weight: 261.44

## Reactions
2,3,5-Trichlorodienelactone + H2O <=> 2,3,5-Trichloromaleylacetate (R09136, EC 3.1.1.45)
2,3,5-Trichloromaleylacetate + 2 NADH + 2 H+ <=> 2,4-Dichloro-3-oxoadipate + 2 NAD+ + Hydrochloric acid (R09137, EC 1.3.1.32)
2,3,5-Trichloromaleylacetate + 2 NADPH + 2 H+ <=> 2,4-Dichloro-3-oxoadipate + 2 NADP+ + Hydrochloric acid (R09138, EC 1.3.1.32)

## Pathways
Chlorocyclohexane and chlorobenzene degradation (map00361)
Microbial metabolism in diverse environments (map01120)

## Cross-references
PubChem: 103061425
